Fatty acid biosynthesis in Myxococcus xanthus

Class: Lipid metabolism

Member: Acyl carrier protein, gene acpP, UniProt P80921
  Location: Cytoplasm
  Function: Carrier of the growing fatty acid chain in fatty acid biosynthesis.
  Evidence for the pathway: by sequence model
